MNXR167220: reaction in the MetaNetX namespace

Reaction: (8Z,11Z,14Z)-eicosatrienoyl-CoA + AH2 + O2 = (5Z,8Z,11Z,14Z)-eicosatetraenoyl-CoA + A + 2 H2O
Not balanced or not checked.
Compounds:
- (8Z,11Z,14Z)-eicosatrienoyl-CoA (MNXM1104037; chebi:74264), C41H64N7O17P3S, charge -4, SMILES CCCCC/C=C\C/C=C\C/C=C\CCCCCCC(=O)SCCNC(=O)CCNC(=O)[C@H](O)C(C)(C)COP(=O)([O-])OP(=O)([O-])OC[C@H]1O[C@@H](N2C=NC3=C2N=CN=C3N)[C@H](O)[C@@H]1OP(=O)([O-])[O-]
- AH2 (MNXM1105763; chebi:17499), H4*, charge 0, SMILES [H][*]([H])([H])[H]
- O2 (MNXM735438; chebi:15379), O2, charge 0, SMILES O=O
- (5Z,8Z,11Z,14Z)-eicosatetraenoyl-CoA (MNXM1104493; chebi:57368), C41H62N7O17P3S, charge -4, SMILES CCCCC/C=C\C/C=C\C/C=C\C/C=C\CCCC(=O)SCCNC(=O)CCNC(=O)[C@H](O)C(C)(C)COP(=O)([O-])OP(=O)([O-])OC[C@H]1O[C@@H](N2C=NC3=C2N=CN=C3N)[C@H](O)[C@@H]1OP(=O)([O-])[O-]
- A (MNXM35; chebi:13193), H4*, charge 0, SMILES [H][*]([H])([H])[H]
- H2O (WATER; mnx:WATER), H2O, charge 0, SMILES [H]O[H]

The same reaction in each source database:
- Rhea 36879: (8Z,11Z,14Z)-eicosatrienoyl-CoA + AH2 + O2 = (5Z,8Z,11Z,14Z)-eicosatetraenoyl-CoA + A + 2 H2O
